Reaction: protocatechuate,NADPH:oxygen oxidoreductase (1-hydroxylating, decarboxylating)
KEGG reaction R01630

[Equation]
3,4-Dihydroxybenzoate + Oxygen + NADPH + H+ <=> Benzene-1,2,4-triol + CO2 + NADP+ + H2O

[Compounds]
H2O (C00001, H2O)
NADPH (C00005, C21H30N7O17P3)
NADP+ (C00006, C21H29N7O17P3)
Oxygen (C00007, O2)
CO2 (C00011, CO2)
H+ (C00080, H)
3,4-Dihydroxybenzoate (C00230, C7H6O4)
Benzene-1,2,4-triol (C02814, C6H6O3)

[Substrate-product pairs]
NADPH / NADP+ (RC00001)
3,4-Dihydroxybenzoate / Benzene-1,2,4-triol (RC00115)

[Pathways]
Benzoate degradation (map00362)
Metabolic pathways (map01100)
Microbial metabolism in diverse environments (map01120)

[Enzymes]
4-hydroxybenzoate 1-hydroxylase (EC 1.14.13.64)
(EC 1.13.11.-)

[Comment]
NADH (see R01629)

[Cross-references]
RHEA: 30042

[References]
Eppink MH et al. Purification and properties of 4-hydroxybenzoate 1-hydroxylase (decarboxylating), a novel flavin adenine dinucleotide-dependent monooxygenase from Candida parapsilosis CBS604. J Bacteriol 179:6680-7 (1997) PMID:9352916
